Organism: Homo sapiens

Regulation collected from pathway and interaction resources:
1. CCND1+CDK4+CDKN1A complex activates [this complex] [SPIKE; PMID 18319725]
2. CCND1+CDK4+CDKN1B complex activates [this complex] [SPIKE; PMID 18319725]
3. CCND1+CDK6+CDKN1A complex activates [this complex] [SPIKE; PMID 18319725]
4. CCND1+CDK6+CDKN1B complex activates [this complex] [SPIKE; PMID 18319725]

Target: E2F4+RBL1+TFDP2
Identifier: complex of P28749_Q14188_Q16254